Biosynthesis of bisucaberin B in Tenacibaculum mesophilum

Organism: Tenacibaculum mesophilum (NCBI taxon 104268)
Biosynthetic class: other
Locus: LC090204.1
Annotation: completeness unknown, quality questionable.

Compounds
- bisucaberin B: C18H34N4O7, 418.2427 Da; SMILES NCCCCCNC(=O)CCC(=O)N(O)CCCCCN(O)C(=O)CCC(O)=O; bioactivity: siderophore; database ids npatlas:NPA013972

Genes, in cluster order
- bsbA (BAX07665.1): pyridoxal-dependent decarboxylase. predicted role: biosynthetic, additional; domain order Beta_elim_lyase
- bsbB (BAX07666.1): lysine-6-monooxygenase. predicted role: biosynthetic, additional
- bsbE (BAX07667.1): MFS transporter
- bsbCD1 (BAX07668.1): IucA/IucC. predicted role: biosynthetic; domains IucA_IucC
- bsbC2 (BAX07669.1): acetyltransferase. predicted role: biosynthetic, additional
- bsbD2 (BAX07670.1): IucA/IucC. predicted role: biosynthetic; domains IucA_IucC

References: PMID 23549298